Pathway figure: Hormone signaling pathway and its ultimate response in C
Paper: Impact of Pb on Chlamydomonas reinhardtii at Physiological and Transcriptional Levels. Canqi Zheng, et al. Front Microbiol. 2020;11:1443. PMC7333365, F5

Caption: Potential hormone signaling pathway and its ultimate response in C. reinhardtii under the lead treatment. Gas, gibberellins; CKs, cytokinins auxins; ABA, abscisic acid, ethylene; BR, brassinosteroids; SA, salicylic acid; PC, phytochelatins; GSH, glutathione; TF, transcription factors; ROS, reactive oxygen species; P, phosphorylated; and DEGs, differentially expressed genes. The figure was modified from .
